MetaCyc pathway: justicidin B biosynthesis

11 reactions in ModelSEED biochemistry, ordered through shared intermediates.

1. rxn22915 | RXN-12452.c | NAD + 7(8) 7'(8')-tetrahydrojusticidin B <=> NADH + H+ + 7(8)-dihydrojusticidin B
2. rxn22916 | RXN-12453.c | NAD + 7(8)-dihydrojusticidin B <=> NADH + H+ + Justicidin B
3. rxn25062 | RXN-8677.c | O2 + 2 H+ + 2 Coniferol => 2 H2O + (+)-Pinoresinol | EC 1.10.3.-
4. rxn25063 | (+)-pinoresinol reductase | NADP + (+)-lariciresinol <=> NADPH + H+ + (+)-Pinoresinol | EC 1.23.1.-, 1.23.1.1
5. rxn25064 | (+)-lariciresinol lyase | NADPH + H+ + (+)-lariciresinol <=> NADP + Secoisolariciresinol | EC 1.23.1.2, 4.2.99.-; dG'0 -9.2 +/- 0.8 kcal/mol (eQuilibrator)
6. rxn25065 | RXN-8680.c | NAD + Secoisolariciresinol <=> NADH + H+ + (-)-lactol | EC 1.1.1.-; dG'0 7.7 +/- 0.6 kcal/mol (eQuilibrator)
7. rxn25066 | RXN-8681.c | NAD + (-)-lactol <=> NADH + H+ + Matairesinol | EC 1.1.1.-; dG'0 -2.2 +/- 0.5 kcal/mol (eQuilibrator)
8. rxn42531 | unnamed reaction | H2O2 + 2 Coniferol => 2 H2O + 2 coniferyl alcohol radical
9. rxn45191 | unnamed reaction | 2 coniferyl alcohol radical <=> (+)-Pinoresinol
10. rxn43814 | unnamed reaction | 7(8) 7'(8')-tetrahydrojusticidin B => Matairesinol
11. rxn44807 | unnamed reaction | O2 + 4 Coniferol => 2 H2O + 4 coniferyl alcohol radical

Classes: Lignan Biosynthesis; Phenylpropanoid Derivative Biosynthesis; Secondary Metabolite Biosynthesis